Left side:
- 2-(5Z,8Z,11Z,14Z)-eicosatetraenoyl-sn-glycero-3-phosphocholine [2-arachidonoyl-sn-glycero-3-phosphocholine]: CHEBI:76079; formula C28H50NO7P, charge 0; SMILES CCCCC/C=C\C/C=C\C/C=C\C/C=C\CCCC(=O)O[C@H](CO)COP(=O)([O-])OCC[N+](C)(C)C
- AH2 [hydrogen donor]: CHEBI:17499; formula H2R, charge 0; SMILES [H]*[H]
- O2 [dioxygen]: CHEBI:15379; formula O2, charge 0; SMILES O=O
Right side:
- 2-[(15S)-hydroxy-(5Z,8Z,11Z,13E)-eicosatetraenoyl]-sn-glycero-3-phosphocholine [2-[(15S)-hydroxy-(5Z,8Z,11Z,13E)-icosatetraenoyl]-sn-glycero-3-phosphocholine]: CHEBI:137584; formula C28H50NO8P, charge 0; SMILES CCCCC[C@H](O)/C=C/C=C\C/C=C\C/C=C\CCCC(=O)O[C@H](CO)COP(=O)([O-])OCC[N+](C)(C)C
- A [hydrogen acceptor]: CHEBI:13193; formula R, charge 0; SMILES *
- H2O [water]: CHEBI:15377; formula H2O, charge 0; SMILES O
Reaction SMILES (left to right): CCCCC/C=C\C/C=C\C/C=C\C/C=C\CCCC(=O)O[C@H](CO)COP(=O)([O-])OCC[N+](C)(C)C.[H]*[H].O=O>>CCCCC[C@H](O)/C=C/C=C\C/C=C\C/C=C\CCCC(=O)O[C@H](CO)COP(=O)([O-])OCC[N+](C)(C)C.*.[H]O[H]
Status: approved, chemically balanced.

Enzymes curated in Swiss-Prot (9 proteins, 9 organisms):
- Homo sapiens (Human): PTGS2, Prostaglandin G/H synthase 2 (P35354; physiological direction left-to-right; experimental; PMID:27642067)
- Bos taurus (Bovine): PTGS2, Prostaglandin G/H synthase 2 (O62698; physiological direction left-to-right; by similarity)
- Cavia porcellus (Guinea pig): PTGS2, Prostaglandin G/H synthase 2 (P70682; physiological direction left-to-right; by similarity)
- Equus caballus (Horse): PTGS2, Prostaglandin G/H synthase 2 (O19183; physiological direction left-to-right; by similarity)
- Mus musculus (Mouse): Ptgs2, Prostaglandin G/H synthase 2 (Q05769; physiological direction left-to-right; by similarity)
- Neogale vison (American mink) (Mustela vison): PTGS2, Prostaglandin G/H synthase 2 (O62725; physiological direction left-to-right; by similarity)
- Oryctolagus cuniculus (Rabbit): PTGS2, Prostaglandin G/H synthase 2 (O02768; physiological direction left-to-right; by similarity)
- Ovis aries (Sheep): PTGS2, Prostaglandin G/H synthase 2 (P79208; physiological direction left-to-right; by similarity)
- Rattus norvegicus (Rat): Ptgs2, Prostaglandin G/H synthase 2 (P35355; physiological direction left-to-right; by similarity)

Literature: PMID:27642067

These participants make up RHEA:53684: 2-(5Z,8Z,11Z,14Z)-eicosatetraenoyl-sn-glycero-3-phosphocholine + AH2 + O2 = 2-[(15S)-hydroxy-(5Z,8Z,11Z,13E)-eicosatetraenoyl]-sn-glycero-3-phosphocholine + A + H2O
